1,2-dioctanoyl-sn-glycero-3-phosphate (cpd40976) in ModelSEED biochemistry

formula C19H35O8P, charge -2; SMILES CCCCCCCC(=O)OC[C@H](COP(=O)([O-])[O-])OC(=O)CCCCCCC; InChIKey XYSBQYUENLDGMI-QGZVFWFLSA-L

Synonyms: (2R)-2,3-bis(octanoyloxy)propyl phosphate; 1,2-dicapryloyl-sn-glycero-3-phosphate(2-); PA 8:0/8:0(2-)

ChEBI 78229

Formed in:
- H2O + 1,2-dioctanoyl-sn-glycero-3-phosphocholine => H+ + Choline + 1,2-dioctanoyl-sn-glycero-3-phosphate (rxn51389)
- H2O + 1,2-dioctanoyl-sn-glycero-3-diphosphate => Phosphate + H+ + 1,2-dioctanoyl-sn-glycero-3-phosphate (rxn51615)
Consumed in:
- H2O + 1,2-dioctanoyl-sn-glycero-3-phosphate => Phosphate + 1,2-dicapryloyl-sn-glycerol (rxn51616)